Itga2b: innate immunity interactions
Curated in InnateDB. Organism: Mus musculus.

- Tal1 interacts with Itga2b (physical association; Itga2b dna). chromatin immunoprecipitation assay, hematopoietic progenitor cell, hematopoietic cell line, PMID 19346495